NBR1 (neighbor of BRCA1 gene 1)
Signalling relations curated in SPIKE. Organism: Homo sapiens.

- Interacts with: SQSTM1 [PMID 19250911]; USP8 [PMID 19427866]; MAP1LC3A [PMID 19250911, 19427866]; PLCG2 (IP) [PMID 16713569]; GABARAPL2 (Y2H) [PMID 19250911]; RPS27A [PMID 19250911]; MAP1LC3B [PMID 20562859]; VTA1 (IP) [PMID 16189514, 16713569]; GABARAP [PMID 19250911, 20562859]; UBC [PMID 19427866]; FEZ1 (IP) [PMID 16713569]; CIB1 (IP) [PMID 16713569]; GABARAPL1 [PMID 19250911, 20562859]